EC 3.4.22.71: sortase B

Other names: SrtB
Class: Hydrolases (EC 3.-.-.-) > Acting on peptide bonds (peptidases) (EC 3.4.-.-) > Cysteine endopeptidases (EC 3.4.22.-)
Reaction catalysed:
- The enzyme catalyzes a cell wall sorting reaction in which a surface protein with a sorting signal containing a NPXTN motif is cleaved between the Thr and Asn residue. The resulting threonine carboxyl end of the protein is covalently attached to a pentaglycine cross-bridge of peptidoglycan
Comments:
- Belongs to peptidase family C60.

Swiss-Prot proteins (1 in 1 organisms):
- Staphylococcus aureus (strain NCTC 8325 / PS 47): srtB (Q2FZE3)
